somatotropin releasing hormone (1-29)amide, N-acetyl-Tyr(1),Arg(2)-
Homo sapiens, Comparative Toxicogenomics Database, MeSH C494378

Effects on cell and tissue processes:
- somatotropin releasing hormone (1-29)amide, N-acetyl-Tyr(1),Arg(2)- affects reactive oxygen species metabolic process, in Lung, Microvessels, Endothelial Cells, Cells, Cultured (PMID 34369038)
- somatotropin releasing hormone (1-29)amide, N-acetyl-Tyr(1),Arg(2)- affects reactive oxygen species metabolic process, in Cerebral Cortex, Microvessels, Endothelial Cells, Cell Line, Transformed (PMID 34369038)
- [somatotropin releasing hormone (1-29)amide, N-acetyl-Tyr(1),Arg(2)- affects reactive oxygen species metabolic process] which results in decreased abundance of Reactive Oxygen Species, in Lung, Microvessels, Endothelial Cells, Cells, Cultured (PMID 34369038)
- [somatotropin releasing hormone (1-29)amide, N-acetyl-Tyr(1),Arg(2)- affects reactive oxygen species metabolic process] which results in decreased abundance of Reactive Oxygen Species, in Cerebral Cortex, Microvessels, Endothelial Cells, Cell Line, Transformed (PMID 34369038)
- somatotropin releasing hormone (1-29)amide, N-acetyl-Tyr(1),Arg(2)- inhibits the reaction [[Hydrogen Peroxide affects reactive oxygen species metabolic process] which results in increased abundance of Reactive Oxygen Species], in Lung, Microvessels, Endothelial Cells, Cells, Cultured (PMID 34369038)
- somatotropin releasing hormone (1-29)amide, N-acetyl-Tyr(1),Arg(2)- inhibits the reaction [[Hydrogen Peroxide affects reactive oxygen species metabolic process] which results in increased abundance of Reactive Oxygen Species], in Cerebral Cortex, Microvessels, Endothelial Cells, Cell Line, Transformed (PMID 34369038)
